USP5 (ubiquitin specific peptidase 5 (isopeptidase T))
Signalling relations curated in SPIKE. Organism: Homo sapiens.

Interacts with: PRKAB1 (Y2H) [PMID 17145710, 17353931]; DVL2 (IP) [PMID 16189514, 16713569]; RAD23B [PMID 16712842]; USP13 (IP) [PMID 19615732]; RNF11 (IP) [PMID 15231748, 16189514]; TNFRSF10D (Y2H) [PMID 17145710, 17353931]; TADA3 (IP) [PMID 16189514]